Fatty Acid Oxidation (Octanoate) (SMP0001038, PW001022)

Organism: Escherichia coli
Category: Metabolite Pathway / Metabolic

Summary:
Fatty acid oxidation is also known as beta-oxidation. Fatty acids are an important energy source because they are anhydrous and can be reduced. Fatty acids are good sources of energy as they yield more energy than carbohydrates. The fatty acid oxidation pathway degrades fatty acids into acetyl-CoA under anaerobic and aerobic conditions. Enzymes of this pathway can process short and long chain fatty acids. The first step in the pathway is the conversion of acyl-CoA to enoyl-CoA. The pathway continues in a cycle, each turn removing two carbon atoms from the input acyl-CoA to produce acetyl-CoA. Each turn also produces NADH.

Proteins:
3-ketoacyl-CoA thiolase (fadA, P21151); Short-chain-fatty-acid--CoA ligase (fadK, P38135); Fatty acid oxidation complex subunit alpha (fadB, B7L9A7); 3-ketoacyl-CoA thiolase_ (fadI, P76503); 2,3-dehydroadipyl-CoA hydratase (paaF, P76082); Fatty acid oxidation complex subunit alpha_ (fadJ, P77399)

Metabolites:
(2E)-Octenoyl-CoA; (S)-Hydroxyoctanoyl-CoA; 3-Oxooctanoyl-CoA; Acetyl-CoA; Adenosine monophosphate; Adenosine triphosphate; Caprylic acid; Coenzyme A; Decanoyl-CoA; Hydrogen Ion; NAD; NADH; Octanoyl-CoA; Reduced electron-transfer flavoprotein; Water; an oxidized electron-transfer flavoprotein

Steps:
1. Coenzyme A + Caprylic acid + Adenosine triphosphate => Adenosine monophosphate + Octanoyl-CoA; catalyst: Short-chain-fatty-acid--CoA ligase (fadK)
2. an oxidized electron-transfer flavoprotein + Hydrogen Ion + Octanoyl-CoA => (2E)-Octenoyl-CoA + Reduced electron-transfer flavoprotein; spontaneous
3. (2E)-Octenoyl-CoA => Water + (S)-Hydroxyoctanoyl-CoA; catalyst: 2,3-dehydroadipyl-CoA hydratase (paaF)
4. (S)-Hydroxyoctanoyl-CoA + NAD => NADH + Hydrogen Ion + 3-Oxooctanoyl-CoA; catalyst: 2,3-dehydroadipyl-CoA hydratase (paaF)
5. Coenzyme A + 3-Oxooctanoyl-CoA => Acetyl-CoA + Decanoyl-CoA; catalyst: acetyl-CoA C-acyltransferase (fadA, fadI)
6. (S)-Hydroxyoctanoyl-CoA => (2E)-Octenoyl-CoA; catalyst: FadJ component of anaerobic fatty acid oxidation complex (fadJ), Fatty acid oxidation complex subunit alpha (fadB)

Linked pathways:
fatty acid oxidation (Decanoate) (SMP01034)

References:
PMID 12535077, PMID 6271734, PMID 15213221, PMID 9748275, PMID 9097039, PMID 9278503, PMID 16738553, PMID 9205837, PMID 2191949, PMID 2204034, PMID 1699931, PMID 19165319